EC 2.5.1.79: thermospermine synthase

Reaction catalysed:
- S-adenosyl 3-(methylsulfanyl)propylamine + spermidine = thermospermine + S-methyl-5'-thioadenosine + H(+)
Comments:
- This enzyme is required for correct xylem specification through regulation of the lifetime of the xylem elements.
Class: Transferases (EC 2.-.-.-) > Transferring alkyl or aryl groups, other than methyl groups (EC 2.5.-.-) > Transferring alkyl or aryl groups, other than methyl groups (EC 2.5.1.-)
Rhea reactions: S-adenosyl 3-(methylsulfanyl)propylamine + spermidine = thermospermine + S-methyl-5'-thioadenosine + H(+) (RHEA:30515)
Pathways recorded on its proteins:
- Amine and polyamine biosynthesis; spermidine biosynthesis; spermidine from putrescine (4)

Swiss-Prot proteins (8 in 8 organisms):
- Arabidopsis thaliana (Mouse-ear cress): ACL5 (Q9S7X6)
- Erythroxylum coca (Coca plant): SPDS1 (A0A9E9KU69)
- Erythroxylum novogranatense (Peruvian coca) (Erythroxylum coca var. novogranatense): SPDS1 (A0AAV8SEA8)
- Escherichia coli (strain K12): speE (P09158)
- Hyperthermus butylicus (strain DSM 5456 / JCM 9403 / PLM1-5): speE1 (A2BIX4)
- Pyrobaculum aerophilum (strain ATCC 51768 / DSM 7523 / JCM 9630 / CIP 104966 / NBRC 100827 / IM2): speE (Q8ZXM4)
- Saccharolobus solfataricus (strain ATCC 35092 / DSM 1617 / JCM 11322 / P2) (Sulfolobus solfataricus): speE (Q9UXE4)
- Thermus thermophilus (strain ATCC 27634 / DSM 579 / HB8): speE (Q5SK28)
